Pga5 (MGI:MGI:1915935)
GO-CAM causal activity model. Organism: Mus musculus.

Annotated activities:
- Pepf has aspartic-type endopeptidase activity [direct assay: PMID 11566730]
- Pepf acts causally upstream of or within protein metabolic process [author statement supported by traceable reference: PMID 11566730]
Other statements:
- Pepf has no recorded location [no data found: GO_REF:0000015]